EC 1.14.14.10: nitrilotriacetate monooxygenase (BRENDA)
Reaction: nitrilotriacetate + FMNH2 + H+ + O2 = iminodiacetate + glyoxylate + FMN + H2O
Class: Oxidoreductases > Acting on paired donors, with incorporation or reduction of molecular oxygen > With reduced flavin or flavoprotein as one donor, and incorporation of one atom of oxygen into the other donor
Synonyms: component B of NTA monooxygenase, EDTA monooxygenase, nitrilotriacetate monooxygenase component A, nitrilotriacetate monooxygenase component B, NTA MO A, NTA monooxygenase, NTA-MO, NTA-MoB, NTA-monooxygenase, NtaA
MetaCyc pathways: nitrilotriacetate degradation

Protein in Aminobacter aminovorans: studied in [Uetz 1992, Bally 1996, Xun 1996, Bally 1994]; ntaA (P54989) (component A of NTA monooxygenase) [Knobel 1996]; ntaA (P54989) (component A of nitrilotriacetate monooxygenase) [Xu 1997]
Substrates and products in Aminobacter aminovorans: less than 2% reactivity with N-methyl-iminodiacetate, N-acetamido-iminodiacetate, N-hydroxyethyl-iminodiacetate, EDTA, trimethylamine, triethanolamine, dimethylamine, dimethylglycine, methylamine, sarcosine, anthranilate, betaine, N-methylglutamate, N-methylalanine, N-methylaspartate, N-acetylglutamate, N-methylphenylalanine, N-methylleucine, N-methyltryptophane, glutamate, aspartate, citrate, proline, imidazoleacetate, asparagine, and ethylenediamine-N,N'-diacetate [Uetz 1992]; nitrilotriacetate + FMNH2 + H+ + O2 -> iminodiacetate + glyoxylate + FMN + H2O (specific substrate) [Uetz 1992]; nitrilotriacetate + FMNH2 + H+ + O2 -> iminodiacetate + glyoxylate + FMN + H2O [Bally 1996, Xu 1997, Bally 1994]; nitrilotriacetate not complexed with cation is not degraded. The addition of Cr2+,Ba2+, Sr2+, Cr3+, K+, or Na+ results in no degradation of nitrilotriacetate [Xun 1996]; nitrilotriacetate + FMNH2 + H+ + O2 -> iminodiacetate + glyoxylate + FMN + H2O (nitrilotriacetate is only a substrate when complexed with cations such as Al3+, Cu2+, Ni2+, Zn2+, Fe2+ or Co2+. The enzyme shows little preference for Mg-nitrilotriacetate over Co-nitrilotriacetate, Ni-nitrilotriacetate, and Zn-nitrilotriacetate) [Xun 1996]; nitrilotriacetate + FMNH2 + H+ + O2 => iminodiacetate + glyoxylate + FMN + H2O [Knobel 1996]; the NTA monooxygenase activity requires two component proteins, component A and component B. Component A is an NTA monooxygenase that uses FMNH2 and O2 to oxidize nitrilotriacetate, and component B is an NADH:FMN oxidoreductase that provides FMNH2 for nitrilotriacetate oxidation [Xu 1997]
Cofactors in Aminobacter aminovorans: FMN (omission of FMN or replacement of FMN by FAD results in a residual activity of 2% when component B is not resaturated with FMN) [Uetz 1992]; NADH (NADPH cannot replace NADH) [Uetz 1992]; FMNH2 [Bally 1996, Xun 1996, Knobel 1996, Xu 1997, Bally 1994]
Metals and ions in Aminobacter aminovorans: Co2+ (may replace Mg2+, enzyme activity is reduced to 80% of that with MgCl2) [Uetz 1992]; Mg2+ (required, 2 mM used in assay conditions) [Uetz 1992]; Mn2+ (Mn2+ ions are able to replace Mg2+ but lead to a higher uncoupled NADH oxidation and enzyme activity is reduced to 70% of that with MgCl2) [Uetz 1992]; no nitrilotriacetate consumption is observed with Ca2+,Fe2+, Fe3+, Zn2+, Cu2+, or Ni2+ [Uetz 1992]; the enzyme contains less than 0.15 atom of Fe per mol of protein, indicating that neither Fe-sulfur clusters nor cytochromes are present [Uetz 1992]; Al3+ (nitrilotriacetate is only a substrate when complexed with cations such as Mg2+, Al3+, Cu2+, Ni2+, Zn2+, Fe2+ or Co2+) [Xun 1996]; Co2+ (nitrilotriacetate is only a substrate when complexed with cations such as Mg2+, Al3+, Cu2+, Ni2+, Zn2+, Fe2+ or Co2+) [Xun 1996]; Cu2+ (nitrilotriacetate is only a substrate when complexed with cations such as Mg2+, Al3+, Cu2+, Ni2+, Zn2+, Fe2+ or Co2+) [Xun 1996]; Fe2+ (nitrilotriacetate is only a substrate when complexed with cations such as Mg2+, Al3+, Cu2+, Ni2+, Zn2+, Fe2+ or Co2+) [Xun 1996]; Mg2+ (the enzyme shows little preference for Mg-nitrilotriacetate over Co-nitrilotriacetate, Ni-nitrilotriacetate, and Zn-nitrilotriacetate) [Xun 1996]; Ni2+ (nitrilotriacetate is only a substrate when complexed with cations such as Mg2+, Al3+, Cu2+, Ni2+, Zn2+, Fe2+ or Co2+) [Xun 1996]; Zn2+ (nitrilotriacetate is only a substrate when complexed with cations such as Mg2+, Al3+, Cu2+, Ni2+, Zn2+, Fe2+ or Co2+) [Xun 1996]; Mg2+ (required) [Knobel 1996, Xu 1997, Bally 1994]
Activators (+) in Aminobacter aminovorans: component A of NTA monooxygenase (the ability of component B of NTA monooxygenase to catalyze the oxidation of nitrilotriacetate to iminodiacetate and glyoxylate is completely dependent on the presence of component A) [Uetz 1992]; FMN (NTA-Mo activity increases by a factor of 4 when 0.003 mM FMN is included in the assay mixture, there is 0.4 mol of FMN per mol of purified component B) [Uetz 1992]; the activity is increased neither by additions of 20% (w/v) polyethylene glycol or sorbitol [Uetz 1992]
Inhibitors (-) in Aminobacter aminovorans: 5,5'-dithiobis(2-nitrobenzoate) (67% residual activity at 1 mM) [Uetz 1992]; Ca2+ (5% residual activity at 10 mM) [Uetz 1992]; EDTA (3% residual activity at 10 mM) [Uetz 1992]; FAD (24% residual activity at 0.1 mM) [Uetz 1992]; NaCl (54% residual activity at 250 mM) [Uetz 1992]; p-hydroxymercuribenzoate (12% residual activity at 1 mM) [Uetz 1992]; Ni2+ (ionic or uncomplexed Ni2+ (2 mM) is inhibitory to the enzyme) [Xun 1996]; Zn2+ (ionic or uncomplexed Zn2+ (2 mM) is inhibitory to the enzyme) [Xun 1996]
KM in Aminobacter aminovorans: 0.0013 mM for FMN (in 40 mM TAPS buffer at pH 8.5 and 25°C) [Uetz 1992]; 0.5 mM for nitrilotriacetate (in 40 mM TAPS buffer at pH 8.5 and 25°C) [Uetz 1992]; 0.0317 mM for nitrilotriacetate (with equimolar Ni2+ (0.04-0.2 mM), in 20 mM HEPES buffer (pH 7.6), 0.01 mM FMN, at 24°C) [Xun 1996]; 0.0367 mM for nitrilotriacetate (with equimolar Co2+ (0.04-0.2 mM), in 20 mM HEPES buffer (pH 7.6), 0.01 mM FMN, at 24°C) [Xun 1996]; 0.0404 mM for nitrilotriacetate (with equimolar Mg2+ (0.04-0.2 mM), in 20 mM HEPES buffer (pH 7.6), 0.01 mM FMN, at 24°C) [Xun 1996]; 0.043 mM for nitrilotriacetate (with 2 mM Mg2+and varying nitrilotriacetate concentrations, in 20 mM HEPES buffer (pH 7.6), 0.01 mM FMN, at 24°C) [Xun 1996]; 0.0576 mM for nitrilotriacetate (with equimolar Zn2+ (0.04-0.2 mM), in 20 mM HEPES buffer (pH 7.6), 0.01 mM FMN, at 24°C) [Xun 1996]; 0.0905 mM for nitrilotriacetate (with equimolar Mn2+ (0.04-0.2 mM), in 20 mM HEPES buffer (pH 7.6), 0.01 mM FMN, at 24°C) [Xun 1996]; 0.0968 mM for nitrilotriacetate (with equimolar Fe2+ (0.04-0.2 mM), in 20 mM HEPES buffer (pH 7.6), 0.01 mM FMN, at 24°C) [Xun 1996]
Specific activity in Aminobacter aminovorans: 0.076 µmol/min/mg (in 30 mM Tris-HCl (pH 8.0), 10 mM FMN, and 2 mM MgCl2, temperature not specified in the publication) [Knobel 1996]
Expression in Aminobacter aminovorans: down-regulated (starvation of nitrilotriacetate-grown cells leads to a loss of nitrilotriacetate monooxygenase protein. A transition from nitrilotriacetate to D-glucose is accompanied by a rapid loss of nitrilotriacetate monooxygenase) [Bally 1996]; up-regulated (induction of nitrilotriacetate-degrading enzyme proceeds faster when the culture is supplied with mixtures of D-glucose and nitrilotriacetate rather than with nitrilotriacetate alone) [Bally 1996]; up-regulated (synthesis of nitrilotriacetate monooxygenase becomes induced when nitrilotriacetate contributes to more than approximately 1-3% of the total carbon in the substrate mixture supplied) [Bally 1994]
Subunits in Aminobacter aminovorans: homodimer (2 * 36000, component B of NTA monooxygenase, SDS-PAGE) [Uetz 1992]; x * 50500, calculated from amino acid sequence [Knobel 1996]; x * 34500, calculated from amino acid sequence [Xu 1997]
Molecular weight in Aminobacter aminovorans: 36000 Da (2 * 36000, component B of NTA monooxygenase, SDS-PAGE) [Uetz 1992]; 50500 Da (x * 50500, calculated from amino acid sequence) [Knobel 1996]; 34500 Da (x * 34500, calculated from amino acid sequence) [Xu 1997]
pH optimum in Aminobacter aminovorans: 7.8 (pH optimum for NTA consumption in cell extracts. At pH 7.2 and 8.4, 25% of the maximum activity is obtained, and no activity is left at pH 6.0 or 9.0) [Uetz 1992]; 8.5 (pH optimum for the purified enzyme) [Uetz 1992]
pH range in Aminobacter aminovorans: 7-9.6 (35% activity of the purified enzyme remains at pH 7.0 and 9.6) [Uetz 1992]
Temperature optimum in Aminobacter aminovorans: 25 °C (12% activity is left at 2°C, and no activity is observed at 40°C) [Uetz 1992]
pI in Aminobacter aminovorans: 6.5 (calculated from amino acid sequence) [Knobel 1996]
Storage in Aminobacter aminovorans: -70°C, purified component B of NTA monooxygenase in 20 mM HEPES buffer with 2 mM dithiothreitol, at pH 7.8, several months, without any significant loss of activity [Uetz 1992]; 4°C, crude extract, 50 mM Tris-HCl, 200 h, 50% loss of activity [Uetz 1992]; 4°C, purified component B of NTA monooxygenase in 20 mM HEPES buffer at pH 7.8, 7 days, 70% loss of activity [Uetz 1992]; 4°C, purified component B of NTA monooxygenase in 20 mM HEPES buffer with 2 mM dithiothreitol and ammonium sulfate to 5% saturation, at pH 7.8, 7 days, 5% loss of activity [Uetz 1992]; 4°C, purified component B of NTA monooxygenase in 20 mM HEPES buffer with 2 mM dithiothreitol, at pH 7.8, 7 days, 20% loss of activity [Uetz 1992]; -80°C, partially purified, dialyzed enzyme, 3 months, no loss of activity [Xun 1996]
Cloning in Aminobacter aminovorans: expressed in Escherichia coli DH5alpha cells [Knobel 1996]; expressed in Escherichia coli JM105 cells [Xu 1997]
Purification in Aminobacter aminovorans: ammonium sulfate precipitation, phenyl Sepharose column chromatography, TMAE-Fractogel column chromatography, and phenyl Superose column chromatography [Uetz 1992]; partially purified by ammonium sulfate precipitation and phenyl agarose column chromatography [Xun 1996]
Names used in Aminobacter aminovorans: component B of NTA monooxygenase [Uetz 1992]; NTA monooxygenase [Uetz 1992, Bally 1996, Knobel 1996, Xu 1997]; NTA-MO [Uetz 1992, Bally 1996, Xun 1996, Knobel 1996, Bally 1994]; NtaA (component A of NTA monooxygenase) [Knobel 1996]

Protein in Corynebacterium glutamicum: studied in [Kim 2006]
Substrates and products in Corynebacterium glutamicum: nitrilotriacetate + FMNH2 + H+ + O2 => iminodiacetate + glyoxylate + FMN + H2O [Kim 2006]
Cofactors in Corynebacterium glutamicum: FMNH2 [Kim 2006]
Metals and ions in Corynebacterium glutamicum: Mg2+ (required for activity) [Kim 2006]
Subunits in Corynebacterium glutamicum: homodimer (2 * 47800, estimated from SDS-PAGE) [Kim 2006]
Molecular weight in Corynebacterium glutamicum: 47800 Da (2 * 47800, estimated from SDS-PAGE) [Kim 2006]; 100000 Da (gel filtration) [Kim 2006]
Crystal structure in Corynebacterium glutamicum: sitting drop vapor diffusion method, using 1.6 M NH2SO4, 0.1 M NaCl and 0.1 M HEPES pH 7.5 [Kim 2006]
Purification in Corynebacterium glutamicum: Ni-NTA column chromatography, HiTrap Q anion-exchange column chromatography [Kim 2006]
Names used in Corynebacterium glutamicum: nitrilotriacetate monooxygenase component A [Kim 2006]; NTA MO A [Kim 2006]

Protein in Aminobacter aminovorans ATCC 29600: studied in [Uetz 1992, Bally 1996, Xun 1996, Bally 1994]; ntaA (P54989) (component A of NTA monooxygenase) [Knobel 1996]; ntaA (P54989) (component A of nitrilotriacetate monooxygenase) [Xu 1997]
Substrates and products in Aminobacter aminovorans ATCC 29600: less than 2% reactivity with N-methyl-iminodiacetate, N-acetamido-iminodiacetate, N-hydroxyethyl-iminodiacetate, EDTA, trimethylamine, triethanolamine, dimethylamine, dimethylglycine, methylamine, sarcosine, anthranilate, betaine, N-methylglutamate, N-methylalanine, N-methylaspartate, N-acetylglutamate, N-methylphenylalanine, N-methylleucine, N-methyltryptophane, glutamate, aspartate, citrate, proline, imidazoleacetate, asparagine, and ethylenediamine-N,N'-diacetate [Uetz 1992]; nitrilotriacetate + FMNH2 + H+ + O2 -> iminodiacetate + glyoxylate + FMN + H2O (specific substrate) [Uetz 1992]; nitrilotriacetate + FMNH2 + H+ + O2 -> iminodiacetate + glyoxylate + FMN + H2O [Bally 1996, Xu 1997, Bally 1994]; nitrilotriacetate not complexed with cation is not degraded. The addition of Cr2+,Ba2+, Sr2+, Cr3+, K+, or Na+ results in no degradation of nitrilotriacetate [Xun 1996]; nitrilotriacetate + FMNH2 + H+ + O2 -> iminodiacetate + glyoxylate + FMN + H2O (nitrilotriacetate is only a substrate when complexed with cations such as Al3+, Cu2+, Ni2+, Zn2+, Fe2+ or Co2+. The enzyme shows little preference for Mg-nitrilotriacetate over Co-nitrilotriacetate, Ni-nitrilotriacetate, and Zn-nitrilotriacetate) [Xun 1996]; nitrilotriacetate + FMNH2 + H+ + O2 => iminodiacetate + glyoxylate + FMN + H2O [Knobel 1996]; the NTA monooxygenase activity requires two component proteins, component A and component B. Component A is an NTA monooxygenase that uses FMNH2 and O2 to oxidize nitrilotriacetate, and component B is an NADH:FMN oxidoreductase that provides FMNH2 for nitrilotriacetate oxidation [Xu 1997]

Protein in Kluyveromyces marxianus: studied in [Ternan 2002]
Substrates and products in Kluyveromyces marxianus: nitrilotriacetate + FMNH2 + H+ + O2 -> iminodiacetate + glyoxylate + FMN + H2O [Ternan 2002]
Cofactors in Kluyveromyces marxianus: FMNH2 [Ternan 2002]
Metals and ions in Kluyveromyces marxianus: Mg2+ (dependent on) [Ternan 2002]
Source tissue in Kluyveromyces marxianus: culture condition:urea-grown cell [Ternan 2002]
Stability in Kluyveromyces marxianus: enzyme activity is rather unstable in crude cell extract, even in the presence of the protease inhibitors leupeptin and pepstatin [Ternan 2002]
Storage in Kluyveromyces marxianus: -70°C, crude cell extract, up to 1 month, no loss of activity [Ternan 2002]; 4°C, crude cell extract, 48 hours, 50% loss of activity [Ternan 2002]
Names used in Kluyveromyces marxianus: NTA-MO [Ternan 2002]; NTA-monooxygenase [Ternan 2002]

Protein in Chelativorans sp. BNC1: studied in [Payne 1998]
Substrates and products in Chelativorans sp. BNC1: EDTA + O2 + FMNH2 + H+ -> ethylenediaminetriacetate + glyoxylate + H2O + FMN [Payne 1998]; nitrilotriacetate + O2 + FMNH2 + H+ -> iminodiacetate + glyoxylate + H2O + FMN [Payne 1998]
Cofactors in Chelativorans sp. BNC1: FMNH2 [Payne 1998]
Metals and ions in Chelativorans sp. BNC1: Mg2+ (EDTA monooxygenase degrades nitrilotriacetate in the absence or presence of Mg2+) [Payne 1998]
Subunits in Chelativorans sp. BNC1: monomer (1 * 45000, SDS-PAGE) [Payne 1998]
Molecular weight in Chelativorans sp. BNC1: 45000 Da (gel filtration) [Payne 1998]
Purification in Chelativorans sp. BNC1: ammonium sulfate precipitation, Blue 3GA agarose column chromatography, MonoQ HR 5/5 column chromatography, and hydroxyapatite column chromatography [Payne 1998]
Names used in Chelativorans sp. BNC1: EDTA monooxygenase [Payne 1998]; NTA-MO [Payne 1998]

Protein in Mycolicibacterium thermoresistibile: E5Q9D7 [Zhang 2011]
Substrates and products in Mycolicibacterium thermoresistibile: nitrilotriacetate + FMNH2 + H+ + O2 -> iminodiacetate + glyoxylate + FMN + H2O [Zhang 2011]
Cofactors in Mycolicibacterium thermoresistibile: FMNH2 [Zhang 2011]
Subunits in Mycolicibacterium thermoresistibile: homodimer (x-ray crystallography) [Zhang 2011]
Crystal structure in Mycolicibacterium thermoresistibile: sitting drop vapor diffusion method, using 0.2 M magnesium chloride, 0.1 M MES pH 6.0 and 20% PEG 6000 [Zhang 2011]
Cloning in Mycolicibacterium thermoresistibile: expressed in Escherichia coli BL21(DE3) Rosetta cells [Zhang 2011]
Purification in Mycolicibacterium thermoresistibile: HisTrap FF column chromatography and Superdex 75 gel filtration [Zhang 2011]
Names used in Mycolicibacterium thermoresistibile: nitrilotriacetate monooxygenase component B [Zhang 2011]; NTA-MoB [Zhang 2011]

Protein in Gordonia sp.: studied in [Van Hamme 2013]
Natural substrates and products in Gordonia sp.: the enzyme is also involved in 6 : 2 fluorotelomer sulfonate desulfonation [Van Hamme 2013]; nitrilotriacetate + FMNH2 + H+ + O2 -> iminodiacetate + glyoxylate + FMN + H2O [Van Hamme 2013]
Cofactors in Gordonia sp.: FMNH2 [Van Hamme 2013]
Names used in Gordonia sp.: NtaA [Van Hamme 2013]

Protein in Gordonia sp. NB4-1Y: studied in [Van Hamme 2013]
Natural substrates and products in Gordonia sp. NB4-1Y: the enzyme is also involved in 6 : 2 fluorotelomer sulfonate desulfonation [Van Hamme 2013]; nitrilotriacetate + FMNH2 + H+ + O2 -> iminodiacetate + glyoxylate + FMN + H2O [Van Hamme 2013]

Protein in Kluyveromyces marxianus IMB3: studied in [Ternan 2002]
Substrates and products in Kluyveromyces marxianus IMB3: nitrilotriacetate + FMNH2 + H+ + O2 -> iminodiacetate + glyoxylate + FMN + H2O [Ternan 2002]

References:
[Uetz 1992] Uetz, T.; Schneider, R.; Snozzi, M.; Egli, T. Purification and characterization of a two-component monooxygenase that hydroxylates nitrilotriacetate from "Chelatobacter" strain ATCC 29600 (1992), J. Bacteriol., 174, 1179-1188.
[Kim 2006] Kim, K.J.; Kim, S.; Lee, S.; Kang, B.S.; Lee, H.S.; Oh, T.K.; Kim, M.H. Crystallization and initial crystallographic characterization of the Corynebacterium glutamicum nitrilotriacetate monooxygenase component A (2006), Acta Crystallogr. Sect. F, 62, 1141-1143.
[Zhang 2011] Zhang, Y.; Edwards, T.E.; Begley, D.W.; Abramov, A.; Thompkins, K.B.; Ferrell, M.; Guo, W.J.; Phan, I.; Olsen, C.; Napuli, A.; Sankaran, B.; Stacy, R.; Van Voorhis, W.C.; Stewart, L.J.; Myler, P.J. Structure of nitrilotriacetate monooxygenase component B from Mycobacterium thermoresistibile (2011), Acta Crystallogr. Sect. F, 67, 1100-1105.
[Bally 1996] Bally, M.; Egli, T. Dynamics of substrate consumption and enzyme synthesis in Chelatobacter heintzii during growth in carbon-limited continuous culture with different mixtures of glucose and nitrilotriacetate (1996), Appl. Environ. Microbiol., 62, 133-140.
[Ternan 2002] Ternan, N.G.; McMullan, G. Iminodiacetate and nitrilotriacetate degradation by Kluyveromyces marxianus IMB3 (2002), Biochem. Biophys. Res. Commun., 290, 802-805.
[Xun 1996] Xun, L.; Reeder, R.; Plymale, A.; Girvin, D.; Bolton Jr., H. Degradation of metal - nitrilotriacetate complexes by nitrilotriacetate monooxygenase (1996), Environ. Sci. Technol., 30, 1752-1755.
[Knobel 1996] Knobel, H.R.; Egli, T.; van der Meer, J.R. Cloning and characterization of the genes encoding nitrilotriacetate monooxygenase of Chelatobacter heintzii ATCC 29600 (1996), J. Bacteriol., 178, 6123-6132.
[Xu 1997] Xu, Y.; Mortimer, M.W.; Fisher, T.S.; Kahn, M.L.; Brockman, F.J.; Xun, L. Cloning, sequencing, and analysis of a gene cluster from Chelatobacter heintzii ATCC 29600 encoding nitrilotriacetate monooxygenase and NADH:flavin mononucleotide oxidoreductase (1997), J. Bacteriol., 179, 1112-1116.
[Payne 1998] Payne, J.W.; Bolton, H.; Campbell, J.A.; Xun, L. Purification and characterization of EDTA monooxygenase from the EDTA-degrading bacterium BNC1 (1998), J. Bacteriol., 180, 3823-3827.
[Bally 1994] Bally, M.; Wilberg, E.; Kuhni, M.; Egli, T. Growth and regulation of enzyme synthesis in the nitrilotriacetic acid (NTA)-degrading bacterium Chelatobacter heintzii ATCC 29600 (1994), Microbiology, 140, 1927-1936.
[Van Hamme 2013] Van Hamme, J.; Bottos, E.; Bilbey, N.; Brewer, S. Genomic and proteomic characterization of Gordonia sp. NB4-1Y in relation to 6: 2 fluorotelomer sulfonate biodegradation (2013), Microbiology, 159, 1618-1628.